PHF19 (PHD finger protein 19)
Signalling relations curated in SPIKE. Organism: Homo sapiens.

- Interacts with: UBE2I (Y2H) [PMID 19549727]